Pathway figure: Signalling pathway of autophagy in HL
Paper: Programmed cell death pathways in hearing loss: A review of apoptosis, autophagy and programmed necrosis. Junhao Wu, et al. Cell Prolif. 2020;53(11):e12915. PMC7653260, F3
Text mining of the figure suggests these Homo sapiens genes: MTOR, ULK1, ATG12

Caption: Signalling pathway of autophagy in HL. Unc‐51‐like autophagy activating kinase 1 (ULK1) is phosphorylated upon the activation of AMPK and inactivation of mTOR. The activated ULK1 complex and class III phosphoinositide 3 kinase (PI3K) complex form phosphors. Microtubule‐associated protein 1 light‐chain 3 (LC3) protein can be coupled with phosphatidylethanolamine to form LC3Ⅱ. The complex of ATG5, ATG12, ATG16L and LC3Ⅱ can stimulate the elongation of phagocytes, which provide a platform for the formation of phagosomes. On approaching the ubiquitin protein binding to p60 and LC3Ⅱ, the phagosome closes to form autophagosomes. Further, autophagosomes fuse with lysosomes to form autolysosomes in which the contents are degraded
